Organism: Homo sapiens

Receptors in cell-cell communication lists:
- ABCA1 (Phospholipid-transporting ATPase ABCA1): listed by CellChatDB v2, CellPhoneDB v5, CellTalkDB, ConnectomeDB2025, LIANA consensus, NicheNet v1, NicheNet v2; ApoA signalling; cell-cell contact; Signaling by Apolipoprotein; ligand-receptor; predicted; PMID 20064972, 27100352, 12084722, 12511593, 22271762, 30458687
- LDLR (Low-density lipoprotein receptor): listed by CellTalkDB, ConnectomeDB2025, LIANA consensus, LRdb, NicheNet v1, NicheNet v2, OmniPath ligrecextra; inferred from the human pair; predicted; PMID 16150825
- LRP1 (Prolow-density lipoprotein receptor-related protein 1): listed by CellTalkDB, LIANA consensus, LRdb, NicheNet v1, NicheNet v2, OmniPath ligrecextra; predicted; PMID 32196115
- LRP2 (Low-density lipoprotein receptor-related protein 2): listed by CellTalkDB, LIANA consensus, LRdb, NicheNet v1, NicheNet v2, OmniPath ligrecextra; predicted; PMID 32196115
- AMN+CUBN: listed by CellChatDB v2, CellPhoneDB v5, OmniPath ligrecextra; ApoA signalling; cell-cell contact; Signaling by Apolipoprotein; ligand-receptor
- TREM2+TYROBP: listed by CellChatDB v2, CellPhoneDB v5, OmniPath ligrecextra; ApoA signalling; cell-cell contact; Signaling by Apolipoprotein; ligand-receptor; PMID 27477018
- CUBN (Cubilin): listed by ConnectomeDB2025, NicheNet v1; predicted; PMID 10371504
- SCARB1 (Scavenger receptor class B member 1): listed by ConnectomeDB2025, NicheNet v1; predicted; PMID 38479648
- ABCA7 (Phospholipid-transporting ATPase ABCA7): listed by NicheNet v1; predicted
- ATP5B: listed by NicheNet v1; predicted
- CD14 (Monocyte differentiation antigen CD14): listed by Cellinker (via LIANA)
- CD36 (Platelet glycoprotein 4): listed by NicheNet v1; predicted
- CLCA2 (Calcium-activated chloride channel regulator 2): listed by NicheNet v1; predicted
- DERL1 (Derlin-1): listed by NicheNet v1; predicted
- GPC4 (Glypican-4): listed by NicheNet v1; predicted
- GPC6 (Glypican-6): listed by NicheNet v1; predicted
- IL7R (Interleukin-7 receptor subunit alpha): listed by NicheNet v1; predicted
- KRT1 (Keratin, type II cytoskeletal 1): listed by NicheNet v1; predicted
- LRP8 (Low-density lipoprotein receptor-related protein 8): listed by NicheNet v1; predicted
- MSR1 (Macrophage scavenger receptor types I and II): listed by NicheNet v1; predicted
- OR2T6 (Olfactory receptor 2T6): listed by NicheNet v1; predicted
- OR3A2 (Olfactory receptor 3A2): listed by NicheNet v1; predicted
- OR5H6 (Olfactory receptor 5H6): listed by NicheNet v1; predicted
- OR8D2 (Olfactory receptor 8D2): listed by NicheNet v1; predicted
- PCDH1 (Protocadherin-1): listed by NicheNet v1; predicted
- PIGR (Polymeric immunoglobulin receptor): listed by NicheNet v1; predicted
- RYR1 (Ryanodine receptor 1): listed by NicheNet v1; predicted
- RYR2 (Ryanodine receptor 2): listed by NicheNet v1; predicted
- SDC4 (Syndecan-4): listed by NicheNet v1; predicted
- TREM2 (Triggering receptor expressed on myeloid cells 2): listed by ConnectomeDB2025; PMID 27477018

Ligand: APOA1
Protein name: Apolipoprotein A-I